Mdh2 (MGI:MGI:97050)
GO-CAM causal activity model. Organism: Mus musculus.

Annotated activities:
- Mdh2 has L-malate dehydrogenase (NAD+) activity [PMID 5496232]
- Mdh2 has malate dehydrogenase activity [PMID 15809022]
- Mdh2 acts causally upstream of or within malate metabolic process [PMID 15809022]
Other statements:
- Mdh2 (located in mitochondrial inner membrane) [PMID 12865426]
- Mdh2 (located in mitochondrion (part of brain)) [PMID 14651853]
- Mdh2 (located in mitochondrion (part of heart)) [PMID 14651853]
- Mdh2 (located in mitochondrion (part of liver)) [PMID 14651853]
- Mdh2 (located in mitochondrion (part of metanephros)) [PMID 14651853]
- Mdh2 (located in mitochondrion) [PMID 18614015]